MNXR168909: reaction in the MetaNetX namespace

Reaction: 2 reduced [adrenodoxin] (MNXM1091352) + calciol (MNXM1364326) + O2 (MNXM735438) = 2 oxidized [adrenodoxin] (MNXM1091353) + calcidiol (MNXM1371240) + H2O (WATER)
Not balanced or not checked.
Compounds:
- reduced [adrenodoxin] (MNXM1091352; rheaG:9998)
- calciol (MNXM1364326; chebi:28940), C27H44O, charge 0, SMILES C=C1CC[C@H](O)C/C1=C/C=C1\CCC[C@]2(C)[C@@H]([C@H](C)CCCC(C)C)CC[C@@H]12
- O2 (MNXM735438; chebi:15379), O2, charge 0, SMILES O=O
- oxidized [adrenodoxin] (MNXM1091353; rheaG:9999)
- calcidiol (MNXM1371240; chebi:17933), C27H44O2, charge 0, SMILES C=C1CC[C@H](O)C/C1=C/C=C1\CCC[C@]2(C)[C@@H]([C@H](C)CCCC(C)(C)O)CC[C@@H]12
- H2O (WATER; mnx:WATER), H2O, charge 0, SMILES [H]O[H]

The same reaction in each source database:
- Rhea 46588: calciol + 2 reduced [adrenodoxin] + O2 + 2 H(+) = calcidiol + 2 oxidized [adrenodoxin] + H2O
